Signaling networks in immunometabolism
Signaling networks in immunometabolism. Jordy Saravia, et al. Cell Res. 2020 Apr;30(4):328-342. PMC7118125, Fig. 3

The energy stress pathway kinases LKB1 and AMPK are activated by TCR and CD28 co-stimulatory signals, with AMPK activity being mediated, in part, by the Ca2+–CAMMK2 pathway. Energy stress, such as deprivation of glucose or glutamine or an imbalance of AMP/ADP-to-ATP ratio, can also promote LKB1–AMPK signaling. Upstream nutrient-sensing proteins, such as the Fnip–Flcn complex and Roquin, can restrain AMPK function, although the contribution of Fnip and Flcn to AMPK signaling in T cells is still unknown. The activation of LKB1 is associated with changes in mitochondrial metabolism and fitness, as well as increased mevalonate metabolism under certain contexts. By regulating the activity of several downstream targets, AMPK signaling can impede metabolic programming toward glycolysis, glutaminolysis and fatty acid synthesis, while promoting catabolic processes, such as mitophagy and autophagy. AMPK also supports mitochondrial fitness by driving mitochondrial biogenesis and mitochondrial dynamics by promoting mitochondrial fission.

Text mining of the figure suggests these Homo sapiens genes: CD28, CAMKK2, FLCN, FNIP2, FNIP1, CTNNB1, MFF, ULK1
